Dihydrofolate reductase, mitochondrial (gene DHFRL1, UniProt Q86XF0, HMDBP11725, locus 3q11.1); also called Dihydrofolate reductase-like protein 1

Organism: Homo sapiens
EC: 1.5.1.3
Specific function: Key enzyme in folate metabolism. Contributes to the de novo mitochondrial thymidylate biosynthesis pathway. Required to prevent uracil accumulation in mtDNA. Binds its own mRNA and that of DHFR.

Reactions:
reaction R00936 (experimental data)
reaction R00937 (experimental data)
reaction R00939 (experimental data)
reaction R00940 (experimental data)
reaction R02235 (experimental data)
reaction R02236 (experimental data)

Pathways:
Folate biosynthesis (map00790); One carbon pool by folate (map00670); tetrahydrofolate biosynthesis

Associated metabolites:
Tetrahydrofolic acid; NADP; Dihydrofolic acid; NADPH; NAD; NADH; Hydrogen Ion; Folic acid

Gene Ontology:
Biological process: tetrahydrofolate metabolic process; nucleotide biosynthetic process; one-carbon metabolic process; glycine biosynthetic process; tetrahydrofolate biosynthetic process; thymidine biosynthetic process
Cellular component: mitochondrial matrix; mitochondrial inner membrane
Molecular function: NADP binding; dihydrofolate reductase activity; mRNA binding